Automatic matches of the figure's words to Homo sapiens gene names (unchecked): HSPA5, HSPA9, HSPA8, MYL9, RPL11, MSI2, APC, FLI1, PDIA3, OXR1, TAPBP, TAP2

Caption: Major non-canonical mechanisms derived from CALRMut. CALRMut (depicted in red) shows different binding affinities for proteins implicated in the unfolding protein response (UPR) (HSPA5, HSPA9, and HSPA8), proteins of the cytoskeleton (MYL9 and APRC4), and ribosomal proteins (RP17, RSP23, and RPL11), as well as reduced binding to MSI2, a transcriptional regulator that target genes mainly involved in cell cycle regulation. Additionally, CALRMut seems to reduce the activation of the pro-apoptotic pathway of the UPR and increases oxidative stress and DNA damage through the downmodulation of oxidation resistance 1 (OXR1). CALRMut also shows decreased binding affinities for PDIA3 and has a loss-of-function effect on the peptide loading complex (PLC), which mediates the loading of cellular antigens onto major histocompatibility complex class I (MHC-I) molecules, favoring immunoevasion. Mutations in CALR increase the secretion of the protein and bind to CALR receptors in antigen presenting cells (APCs), limiting their ability to phagocytize wild-type CALR-exposing cancer cells. The main differences between the phenotypes observed in patients with type 1 (del52) and type 2 (ins5) mutations have been attributed to thrombopoietin receptor (TPOR)-independent cytosolic calcium fluxes and the binding affinity for the transcription factor FLI1.
Paper: A Broad Overview of Signaling in Ph-Negative Classic Myeloproliferative Neoplasms. Ana Guijarro-Hernández, et al. Cancers (Basel). 2021 Mar;13(5):984. PMC7956519, F3
Pathway figure: Major non-canonical mechanisms derived from CALRMut
